Organism: Aspergillus terreus (strain NIH 2624 / FGSC A1156)

Sub-pathway: formate from formaldehyde (glutathione route)
Step 1 of 3: Putative glutathione-dependent formaldehyde-activating enzyme, gene ATEG_04948, UniProt Q0CMY6, EC 4.4.1.22
  S-(hydroxymethyl)glutathione = glutathione + formaldehyde [RHEA:22488]
  Cofactors: Zn(2+)
  Evidence for the pathway: by sequence model

Pathway: formaldehyde degradation (one-carbon metabolism) in Aspergillus terreus (strain NIH 2624 / FGSC A1156).
